MNXR183563: reaction in the MetaNetX namespace

Reaction: 1,1-dihydroxypropan-2-one (MNXM164014) + Flavin (MNXM729101) + H2O (WATER) = hydroxyacetone (MNXM1744) + Reduced flavin (MNXM728242) + O2 (MNXM735438)
Not balanced or not checked.
Compounds:
- 1,1-dihydroxypropan-2-one (MNXM164014; metacycM:CPD-19065), C3H6O3, charge 0, SMILES CC(=O)C(O)O
- Flavin (MNXM729101; seedM:cpd11630), C12H9N4O2*, charge 0, SMILES [*]N1C2=CC(C)=C(C)C=C2N=C2C(=O)NC(=O)N=C21
- H2O (WATER; mnx:WATER), H2O, charge 0, SMILES [H]O[H]
- hydroxyacetone (MNXM1744; chebi:27957), C3H6O2, charge 0, SMILES CC(=O)CO
- Reduced flavin (MNXM728242; seedM:cpd21035), C12H11N4O2*, charge 0, SMILES [*]N1C2=CC(C)=C(C)C=C2NC2C(=O)NC(=O)N=C21
- O2 (MNXM735438; chebi:15379), O2, charge 0, SMILES O=O

The same reaction in each source database:
- ModelSEED rxn40600: O2 + Acetol + Reduced flavin = H2O + H+ + Flavin + 1,1-dihydroxypropan-2-one
